ZNF302 (zinc finger protein 302)
Signalling relations curated in SPIKE. Organism: Homo sapiens.

Upstream: MYC inhibits (-) ZNF302 by transcription regulation. MYC putative target genes [Zeller 2006, PMID 17093053]